Drug: Zalunfiban acetate (USAN)
KEGG drug D12163

[Properties]
* Formula: C16H18N8O2S. C2H4O2
* Exact mass: 446.1485
* Mol weight: 446.49

[Efficacy]
* Platelet aggregation inhibitor, Glycoprotein IIb/IIIa receptor antagonist

[Targets]
* ITGA2B/ITGB3

[Pathways of the targets]
* Platelet activation (hsa04611)
* Hematopoietic cell lineage (hsa04640)

[Classification]
* Target-based classification of drugs > Cell surface molecules and ligands > Cell adhesion molecules: other families > Integrins > ITGA2B/ITGB3

[Comment]
* Treatment of ST segment elevated myocardial infarction
* Chemical structure group: DG03167

[Cross-references]
* CAS: 2376629-15-9
* PubChem: 497620576
